RHEA:62940: N(4)-acetylcytidine amidohydrolase

Enzyme classification: EC 3.5.1.135, N(4)-acetylcytidine amidohydrolase
Equation: N(4)-acetylcytosine + H2O = cytosine + acetate + H(+)
Participants:
- N(4)-acetylcytosine [N4-acetylcytosine]: CHEBI:146134; formula C6H7N3O2, charge 0; SMILES CC(=O)Nc1cc[nH]c(=O)n1
- H2O [water]: CHEBI:15377; formula H2O, charge 0; SMILES O
- cytosine: CHEBI:16040; formula C4H5N3O, charge 0; SMILES Nc1cc[nH]c(=O)n1
- acetate: CHEBI:30089; formula C2H3O2, charge -1; SMILES CC(=O)[O-]
- H(+) [hydron]: CHEBI:15378; formula H, charge 1; SMILES [H+]
Reaction SMILES (left to right): CC(=O)NC1=NC(=O)NC=C1.[H]O[H]>>NC1=NC(=O)NC=C1.CC(=O)[O-].[H+]
Status: approved, chemically balanced.

Enzymes curated in Swiss-Prot (80 proteins, 80 organisms):
- Escherichia coli (strain K12): yqfB, N(4)-acetylcytidine amidohydrolase (P67603; experimental; PMID:31964920)
- Citrobacter koseri (strain ATCC BAA-895 / CDC 4225-83 / SGSC4696): CKO_04263, N(4)-acetylcytidine amidohydrolase (A8APA8; by sequence model)
- Cronobacter sakazakii (strain ATCC BAA-894) (Enterobacter sakazakii): ESA_00431, N(4)-acetylcytidine amidohydrolase (A7MR71; by sequence model)
- Edwardsiella ictaluri (strain 93-146): NT01EI_1867, N(4)-acetylcytidine amidohydrolase (C5BGW5; by sequence model)
- Escherichia coli (strain 55989 / EAEC): yqfB, N(4)-acetylcytidine amidohydrolase (B7LF85; by sequence model)
- Escherichia coli (strain ATCC 8739 / DSM 1576 / NBRC 3972 / NCIMB 8545 / WDCM 00012 / Crooks): yqfB, N(4)-acetylcytidine amidohydrolase (B1ITA2; by sequence model)
- Escherichia coli (strain K12 / DH10B): yqfB, N(4)-acetylcytidine amidohydrolase (B1XEI7; by sequence model)
- Escherichia coli (strain K12 / MC4100 / BW2952): yqfB, N(4)-acetylcytidine amidohydrolase (C5A0H2; by sequence model)
- Escherichia coli (strain SE11): yqfB, N(4)-acetylcytidine amidohydrolase (B6I733; by sequence model)
- Escherichia coli (strain SMS-3-5 / SECEC): yqfB, N(4)-acetylcytidine amidohydrolase (B1LDA1; by sequence model)
- Escherichia coli (strain UTI89 / UPEC): yqfB, N(4)-acetylcytidine amidohydrolase (Q1R7D0; by sequence model)
- Escherichia coli O127:H6 (strain E2348/69 / EPEC): yqfB, N(4)-acetylcytidine amidohydrolase (B7UHU9; by sequence model)
- Escherichia coli O139:H28 (strain E24377A / ETEC): yqfB, N(4)-acetylcytidine amidohydrolase (A7ZR09; by sequence model)
- Escherichia coli O157:H7: yqfB, N(4)-acetylcytidine amidohydrolase (P67604; by sequence model)
- Escherichia coli O157:H7 (strain EC4115 / EHEC): yqfB, N(4)-acetylcytidine amidohydrolase (B5YQ93; by sequence model)
- Escherichia coli O17:K52:H18 (strain UMN026 / ExPEC): yqfB, N(4)-acetylcytidine amidohydrolase (B7N7E4; by sequence model)
- Escherichia coli O1:K1 / APEC: yqfB, N(4)-acetylcytidine amidohydrolase (A1AF90; by sequence model)
- Escherichia coli O45:K1 (strain S88 / ExPEC): yqfB, N(4)-acetylcytidine amidohydrolase (B7MM87; by sequence model)
- Escherichia coli O6:H1 (strain CFT073 / ATCC 700928 / UPEC): yqfB, N(4)-acetylcytidine amidohydrolase (Q8FE69; by sequence model)
- Escherichia coli O6:K15:H31 (strain 536 / UPEC): yqfB, N(4)-acetylcytidine amidohydrolase (Q0TDV1; by sequence model)
- Escherichia coli O7:K1 (strain IAI39 / ExPEC): yqfB, N(4)-acetylcytidine amidohydrolase (B7NHW2; by sequence model)
- Escherichia coli O8 (strain IAI1): yqfB, N(4)-acetylcytidine amidohydrolase (B7LYG4; by sequence model)
- Escherichia coli O81 (strain ED1a): yqfB, N(4)-acetylcytidine amidohydrolase (B7MZJ8; by sequence model)
- Escherichia coli O9:H4 (strain HS): yqfB, N(4)-acetylcytidine amidohydrolase (A8A441; by sequence model)
- Escherichia fergusonii (strain ATCC 35469 / DSM 13698 / CCUG 18766 / IAM 14443 / JCM 21226 / LMG 7866 / NBRC 102419 / NCTC 12128 / CDC 0568-73): yqfB, N(4)-acetylcytidine amidohydrolase (B7LPB4; by sequence model)
- Haemophilus influenzae (strain 86-028NP): NTHI1757, N(4)-acetylcytidine amidohydrolase (Q4QKA6; by sequence model)
- Haemophilus influenzae (strain ATCC 51907 / DSM 11121 / KW20 / Rd): HI_1394, N(4)-acetylcytidine amidohydrolase (P44172; by sequence model)
- Haemophilus influenzae (strain PittEE): CGSHiEE_04535, N(4)-acetylcytidine amidohydrolase (A5UC01; by sequence model)
- Klebsiella pneumoniae subsp. pneumoniae (strain ATCC 700721 / MGH 78578): KPN78578_32640, N(4)-acetylcytidine amidohydrolase (A6TDQ4; by sequence model)
- Klebsiella variicola (strain 342) (Klebsiella pneumoniae): KPK_0770, N(4)-acetylcytidine amidohydrolase (B5XUE4; by sequence model)
- Moritella marina (Vibrio marinus): N(4)-acetylcytidine amidohydrolase (Q9RA13; by sequence model)
- Pasteurella multocida (strain Pm70): PM1447, N(4)-acetylcytidine amidohydrolase (Q9CL02; by sequence model)
- Salmonella agona (strain SL483): yqfB, N(4)-acetylcytidine amidohydrolase (B5F5H4; by sequence model)
- Salmonella arizonae (strain ATCC BAA-731 / CDC346-86 / RSK2980): yqfB, N(4)-acetylcytidine amidohydrolase (A9MRH4; by sequence model)
- Salmonella choleraesuis (strain SC-B67): yqfB, N(4)-acetylcytidine amidohydrolase (Q57K65; by sequence model)
- Salmonella dublin (strain CT_02021853): yqfB, N(4)-acetylcytidine amidohydrolase (B5FUG3; by sequence model)
- Salmonella enteritidis PT4 (strain P125109): yqfB, N(4)-acetylcytidine amidohydrolase (B5QXH7; by sequence model)
- Salmonella gallinarum (strain 287/91 / NCTC 13346): yqfB, N(4)-acetylcytidine amidohydrolase (B5RE11; by sequence model)
- Salmonella heidelberg (strain SL476): yqfB, N(4)-acetylcytidine amidohydrolase (B4TGX0; by sequence model)
- Salmonella newport (strain SL254): yqfB, N(4)-acetylcytidine amidohydrolase (B4T545; by sequence model)
- Salmonella paratyphi A (strain AKU_12601): yqfB, N(4)-acetylcytidine amidohydrolase (B5BFL5; by sequence model)
- Salmonella paratyphi A (strain ATCC 9150 / SARB42): yqfB, N(4)-acetylcytidine amidohydrolase (Q5PJF2; by sequence model)
- Salmonella paratyphi B (strain ATCC BAA-1250 / SPB7): yqfB, N(4)-acetylcytidine amidohydrolase (A9N3M7; by sequence model)
- Salmonella paratyphi C (strain RKS4594): yqfB, N(4)-acetylcytidine amidohydrolase (C0PY23; by sequence model)
- Salmonella schwarzengrund (strain CVM19633): yqfB, N(4)-acetylcytidine amidohydrolase (B4TUR7; by sequence model)
- Salmonella typhi: yqfB, N(4)-acetylcytidine amidohydrolase (Q8Z3X3; by sequence model)
- Salmonella typhimurium (strain LT2 / SGSC1412 / ATCC 700720): yqfB, N(4)-acetylcytidine amidohydrolase (Q8ZM79; by sequence model)
- Serratia proteamaculans (strain 568): Spro_2802, N(4)-acetylcytidine amidohydrolase (A8GFL3; by sequence model)
- Shewanella baltica (strain OS155 / ATCC BAA-1091): Sbal_2524, N(4)-acetylcytidine amidohydrolase (A3D5K4; by sequence model)
- Shewanella baltica (strain OS185): Shew185_2517, N(4)-acetylcytidine amidohydrolase (A6WPB5; by sequence model)
- Shewanella baltica (strain OS195): Sbal195_2637, N(4)-acetylcytidine amidohydrolase (A9L543; by sequence model)
- Shewanella baltica (strain OS223): Sbal223_1827, N(4)-acetylcytidine amidohydrolase (B8E759; by sequence model)
- Shewanella oneidensis (strain ATCC 700550 / JCM 31522 / CIP 106686 / LMG 19005 / NCIMB 14063 / MR-1): SO_1922, N(4)-acetylcytidine amidohydrolase (Q8EFP8; by sequence model)
- Shewanella putrefaciens (strain CN-32 / ATCC BAA-453): Sputcn32_2278, N(4)-acetylcytidine amidohydrolase (A4Y7R6; by sequence model)
- Shewanella sp. (strain ANA-3): Shewana3_1701, N(4)-acetylcytidine amidohydrolase (A0KVW5; by sequence model)
- Shewanella sp. (strain MR-4): Shewmr4_1625, N(4)-acetylcytidine amidohydrolase (Q0HJR6; by sequence model)
- Shewanella sp. (strain MR-7): Shewmr7_1700, N(4)-acetylcytidine amidohydrolase (Q0HW12; by sequence model)
- Shewanella sp. (strain W3-18-1): Sputw3181_1730, N(4)-acetylcytidine amidohydrolase (A1RIS2; by sequence model)
- Shigella boydii serotype 18 (strain CDC 3083-94 / BS512): yqfB, N(4)-acetylcytidine amidohydrolase (B2U0R7; by sequence model)
- Shigella boydii serotype 4 (strain Sb227): yqfB, N(4)-acetylcytidine amidohydrolase (Q31WG2; by sequence model)
- Shigella dysenteriae serotype 1 (strain Sd197): yqfB, N(4)-acetylcytidine amidohydrolase (Q32BW4; by sequence model)
- Shigella sonnei (strain Ss046): yqfB, N(4)-acetylcytidine amidohydrolase (Q3YXX0; by sequence model)
- Vibrio atlanticus (strain LGP32) (Vibrio splendidus (strain Mel32)): VS_1232, N(4)-acetylcytidine amidohydrolase (B7VN21; by sequence model)
- Vibrio campbellii (strain ATCC BAA-1116): VIBHAR_05196, N(4)-acetylcytidine amidohydrolase (A7N681; by sequence model)
- Vibrio cholerae serotype O1 (strain ATCC 39315 / El Tor Inaba N16961): VC_1576, N(4)-acetylcytidine amidohydrolase (Q9KRR0; by sequence model)
- Vibrio cholerae serotype O1 (strain ATCC 39541 / Classical Ogawa 395 / O395): VC0395_A1180, N(4)-acetylcytidine amidohydrolase (A5F7V7; by sequence model)
- Vibrio cholerae serotype O1 (strain M66-2): VCM66_1516, N(4)-acetylcytidine amidohydrolase (C3LMQ4; by sequence model)
- Vibrio parahaemolyticus serotype O3:K6 (strain RIMD 2210633): VPA1414, N(4)-acetylcytidine amidohydrolase (Q87GA3; by sequence model)
- Vibrio vulnificus (strain CMCP6): VV2_0047, N(4)-acetylcytidine amidohydrolase (Q8D7V1; by sequence model)
- Vibrio vulnificus (strain YJ016): VVA0554, N(4)-acetylcytidine amidohydrolase (Q7MEW6; by sequence model)
- Yersinia enterocolitica serotype O:8 / biotype 1B (strain NCTC 13174 / 8081): YE1787, N(4)-acetylcytidine amidohydrolase (A1JLM9; by sequence model)
- Yersinia pestis: YPO1778, N(4)-acetylcytidine amidohydrolase (Q8ZFD6; by sequence model)
- Yersinia pestis (strain Pestoides F): YPDSF_1345, N(4)-acetylcytidine amidohydrolase (A4TKC4; by sequence model)
- Yersinia pestis bv. Antiqua (strain Angola): YpAngola_A1631, N(4)-acetylcytidine amidohydrolase (A9R5W6; by sequence model)
- Yersinia pestis bv. Antiqua (strain Antiqua): YPA_1150, N(4)-acetylcytidine amidohydrolase (Q1C8V5; by sequence model)
- Yersinia pestis bv. Antiqua (strain Nepal516): YPN_2345, N(4)-acetylcytidine amidohydrolase (Q1CH57; by sequence model)
- Yersinia pseudotuberculosis serotype I (strain IP32953): YPTB1654, N(4)-acetylcytidine amidohydrolase (Q66BW2; by sequence model)
- Yersinia pseudotuberculosis serotype IB (strain PB1/+): YPTS_1778, N(4)-acetylcytidine amidohydrolase (B2K0H6; by sequence model)
- Yersinia pseudotuberculosis serotype O:1b (strain IP 31758): YpsIP31758_2348, N(4)-acetylcytidine amidohydrolase (A7FJ89; by sequence model)
- Yersinia pseudotuberculosis serotype O:3 (strain YPIII): YPK_2444, N(4)-acetylcytidine amidohydrolase (B1JP35; by sequence model)

Literature: PMID:31964920
